dinocap
Homo sapiens, Comparative Toxicogenomics Database, MeSH C007500

Dinocap results in decreased activity of protein:
- DIO1, DIO2, DIO3 (PMID 30561685)

Interactions in context:
- dinocap inhibits the reaction [IYD protein results in increased metabolism of Monoiodotyrosine] (PMID 33352258)
